Organism: Hyphomonas neptunium (strain ATCC 15444)

Sub-pathway: malonyl-CoA from acetyl-CoA
Step 1 of 1: Acetyl-coenzyme A carboxylase carboxyl transferase subunit beta, gene accD (HNE_3473), UniProt Q0BWJ8, EC 2.1.3.15
  N(6)-carboxybiotinyl-L-lysyl-[protein] + acetyl-CoA = N(6)-biotinyl-L-lysyl-[protein] + malonyl-CoA [RHEA:54728]
  Location: Cytoplasm
  Function: Component of the acetyl coenzyme A carboxylase (ACC) complex. Biotin carboxylase (BC) catalyzes the carboxylation of biotin on its carrier protein (BCCP) and then the CO(2) group is transferred by the transcarboxylase to acetyl-CoA to form malonyl-CoA.
  Evidence for the pathway: by sequence model

Pathway: malonyl-CoA biosynthesis (lipid metabolism) in Hyphomonas neptunium (strain ATCC 15444).
